PAF1
Organism: Homo sapiens
Identifier: Q8N7H5
Protein name: RNA polymerase II-associated factor 1 homolog

Regulation collected from pathway and interaction resources:
ATR (Serine/threonine-protein kinase ATR) acts on PAF1 [SPIKE; PMID 17478428]
Binding partners, no direction known: CDC73 [BioGRID, HINT, IntAct; PMID 27462432, 15923622, 16024656, 19136632, 19410543, 20178742, 26496610, 29774127, 32541898, 33961781, 34526721, 35709268]; CTR9 [HINT, IntAct; PMID 16024656, 19410543, 20178742, 26496610, 30228257, 32541898, 33961781, 34526721, 35709268, 34819669]; LEO1 [HINT, HuRI, IntAct; PMID 16024656, 19410543, 20178742, 26496610, 32541898, 33961781, 34526721, 35709268, 25416956, 32296183]; POLR2A [BioGRID, HINT, IntAct; PMID 16491129, 15923622, 16024656, 20178742]; RTF1 [HINT, IntAct; PMID 16024656, 19410543, 20178742, 32541898, 35709268]; TCEA1 [BioGRID, HINT; PMID 21596312, 20178742, 37696373]

Intercellular roles and location: intracellular